5-Methylcytosine Methylation-Linked Hippo Pathway Molecular Interactions Regulate Lipid Metabolism
5-Methylcytosine Methylation-Linked Hippo Pathway Molecular Interactions Regulate Lipid Metabolism. Lichen Du, et al. Int J Mol Sci. 2025 Mar;26(6). PMC11942534, F3

The progression of the HIPPO signaling pathway

Text mining of the figure suggests these Homo sapiens genes: MST1, SAV1, MOB1A, LATS1
